Mitochondrial Apoptosis Pathway upon Infection.B cell lymphoma 2 (Bcl-2) family proteins, including include Bcl-2-associated X protein (Bax) and Bcl-2 homologous antagonist/killer (Bak), regulate the mitochondrial cell death pathway
Mitochondrial Functions in Infection and Immunity. Varnesh Tiku, et al. Trends Cell Biol. 2020 Apr;30(4):263-275. PMC7126537, F3

Modulation of Mitochondrial Apoptosis Pathway upon Infection.B cell lymphoma 2 (Bcl-2) family proteins, including include Bcl-2-associated X protein (Bax) and Bcl-2 homologous antagonist/killer (Bak), regulate the mitochondrial cell death pathway. Bax and Bak are proapoptotic proteins that localize to mitochondria and induce outer mitochondrial membrane permeabilization (MOMP), leading to the release of proapoptotic factors, such as cytochrome C, into the cytosol, which induce cell death by activating Caspases 9, 3, and 7 via the apoptosome complex. Bacteria and viruses influence this pathway and modulate the host response. Helicobacter, Shigella, and Mycobacterium infections lead to mitochondrial disruption that stimulates the mitochondrial apoptotic machinery and causes cell death. By contrast, bacteria such as Chlamydia and Legionella block the mitochondrial cell death pathway to promote their intracellular proliferation. Different viruses also exert varied effects on the mitochondrial cell death pathway. Influenza A enhances cell death, which helps in its dissemination, while Zika virus blocks cell death. Created with BioRender (www.BioRender.com).

Candidate Homo sapiens genes, from OCR of the figure and alias matching: BAX, BAK1, CASP1, CASP2, CASP8, CASP9, CASP14, CASP12, CASP3, CASP4, CASP5, CASP6, CASP7, CASP10
